Biochemistry of NFKB activation
Hostile takeovers: viral appropriation of the NF-kB pathway. John Hiscott, et al. J Clin Invest. 2001 Jan 15;107(2):143-151. PMC199181, F1

The biochemistry of NF-κB activation. NF-κB is sequestered in the cytoplasm by the inhibitory IκB proteins. Stimulation by a diverse array of pathogens and other inducers including viruses, cytokines, and stress-inducing agents leads to the activation of signaling cascades that culminate with the activation of the IKK complex and phosphorylation of the IκB inhibitor. NF-κB DNA binding subunits are released and translocate to the nucleus where they transactivate NF-κB responsive genes containing the decameric sequence (5′-GGGRNNYYCC-3′). Target genes are selectively regulated by the distinct transcriptional activation potential of different NF-κB subunit combinations. TBP, TATA binding protein.
